Automatic matches of the figure's words to Homo sapiens gene names (unchecked): SOST, LRP5, APC

Caption: The Wnt/β-catenin signaling pathway. Wnt binds to the Lrp5 or 6 and Frizzled coreceptor complex which leads to the intracellular accumulation of β-catenin. β-catenin translocates to the nucleus where it binds to TCF/Lef transcription factors and regulates the expression of a number of target genes. Mutations in several components of the pathway have been shown to result in disease. Mutations in LRP5 can result in diseases of increased or decreased bone mass and vision problems. The Lrp5 receptor and Wnt pathway may also play a key role in aortic valve calcification. Mutations in APC, β-catenin and Axin have been shown to give rise to a number of different types of cancer. Downstream gene targets of β-catenin such as osteoprotegerin (OPG) and the secreted frizzled related proteins (sFRPs) are known to regulate osteoclastogenesis and may play a role in metastatic bone diseases that result in osteolytic lesions. Mutations in modulators of Wnt signaling such as the SOST gene, which produces sclerostin, give rise to the increased bone mass disease, sclerosteosis. These are just a few examples of the variety of diseases that have been attributed to the Wnt/β-catenin signaling pathway.
Paper: Diseases of Wnt signaling. Mark L. Johnson, et al. Rev Endocr Metab Disord. ;7(0):41-49. PMC3951857, Fig. 1
Pathway figure: Wnt/Beta-catenin signaling pathway
